Il11ra1 (MGI:MGI:107426)
GO-CAM causal activity model. Organism: Mus musculus.

Annotated activities:
- Il11ra1 has interleukin-11 binding; input Il11 [PMID 7957045]
- Il11ra1 has interleukin-11 receptor activity; occurs in pro-B cell [PMID 7957045]
- Il11ra1 acts causally upstream of or within natural killer cell differentiation (occurs in uterus; results in acquisition of features of natural killer cell) [PMID 15499555]
- Il11ra1 acts causally upstream of or within decidualization [PMID 9679067]
- Il11ra1 acts causally upstream of or within placenta development (results in development of uterus) [PMID 9679067]
- Il11ra1 acts causally upstream of or within maternal process involved in female pregnancy [PMID 9679067]
- Il11ra1 acts causally upstream of or within positive regulation of cell population proliferation [PMID 7957045]
- Il11ra1 acts causally upstream of or within cytokine-mediated signaling pathway (occurs in pro-B cell) [PMID 7957045]